Candidate Homo sapiens genes, from OCR of the figure and alias matching: OAZ1

Caption: The polyamine biosynthetic pathway in S. cerevisiae. (A) Antizyme (Oaz1), the main regulator is indicated; it targets ODC (Spe1) for degradation by the 26S proteasome. Metabolites are shown in italics and proteins in Roman type. Asterisks denote genes deleted in the spe1 spe2 paa1 fms1 deletant strain. See text for further details. (B) Block diagram representing the regulation of polyamine biosynthesis by antizyme as a modular feedback control system.
Paper: Translational recoding as a feedback controller: systems approaches reveal polyamine-specific effects on the antizyme ribosomal frameshift. Claudia Rato, et al. Nucleic Acids Res. 2011 Jun;39(11):4587-4597. PMC3113565, F1
Pathway figure: The polyamine biosynthetic pathway in S
